Reaction: CDP-L-ribitol + Rib-ol-P-Gro-P-ManNAc-GlcNAc-PP-undecaprenol = CMP + (Rib-ol-P)n-Rib-ol-P-Gro-P-ManNAc-GlcNAc-PP-undecaprenol
Not balanced or not checked.
Compounds:
- CDP-L-ribitol (MNXM1092685; chebi:57608), C14H23N3O15P2, charge -2, SMILES NC1=NC(=O)N([C@@H]2O[C@H](COP(=O)([O-])OP(=O)([O-])OC[C@@H](O)[C@@H](O)[C@@H](O)CO)[C@@H](O)[C@H]2O)C=C1
- Rib-ol-P-Gro-P-ManNAc-GlcNAc-PP-undecaprenol (MNXM165107; metacycM:CPD-19307), C79H132N2O29P4, charge -4, SMILES CC(=O)N[C@@H]1[C@H](OC2[C@@H](CO)O[C@H](OP(=O)([O-])OP(=O)([O-])OC/C=C(/C)CC/C=C(/C)CC/C=C(/C)CC/C=C(/C)CC/C=C(/C)CC/C=C(/C)CC/C=C(/C)CC/C=C(/C)CC/C=C(\C)CC/C=C(\C)CCC=C(C)C)[C@H](NC(C)=O)[C@H]2O)O[C@H](CO)[C@@H](OP(=O)([O-])OC[C@H](O)COP(=O)([O-])OC[C@@H](O)[C@@H](O)[C@@H](O)CO)[C@@H]1O
- CMP (MNXM1103302; chebi:60377), C9H12N3O8P, charge -2, SMILES NC1=NC(=O)N([C@@H]2O[C@H](COP(=O)([O-])[O-])[C@@H](O)[C@H]2O)C=C1
- (Rib-ol-P)n-Rib-ol-P-Gro-P-ManNAc-GlcNAc-PP-undecaprenol (MNXM163998; metacycM:CPD-19308), C79H131N2O28P4*, charge -4, SMILES [*]C[C@H](O)[C@H](O)[C@H](O)COP(=O)([O-])OC[C@@H](O)COP(=O)([O-])O[C@H]1[C@H](O)[C@H](NC(C)=O)[C@H](OC2[C@@H](CO)O[C@H](OP(=O)([O-])OP(=O)([O-])OC/C=C(/C)CC/C=C(/C)CC/C=C(/C)CC/C=C(/C)CC/C=C(/C)CC/C=C(/C)CC/C=C(/C)CC/C=C(/C)CC/C=C(\C)CC/C=C(\C)CCC=C(C)C)[C@H](NC(C)=O)[C@H]2O)O[C@@H]1CO

The same reaction in each source database:
- ModelSEED: CDP-ribitol + 4-O-[1-D-ribitylphospho-(2R)-1-glycerophospho]-N-acetyl-beta-D-mannosaminyl-(1->4)-N-acetyl-alpha-D-glucosaminyl-diphospho-ditrans,octacis-undecaprenol = CMP + H+ + CPD-19308

Names: teichoic acid ribitol-phosphate polymerase
EC numbers: 2.7.8.47 (teichoic acid ribitol-phosphate polymerase)
Source identifiers: ModelSEED rxn43572
MetaNetX MNXR185241
